EC 2.3.3.9: malate synthase (BRENDA) (part 2 of 3)
Reaction: acetyl-CoA + glyoxylate + H2O = (S)-malate + CoA

Protein in Haloferax volcanii: aceB (D4GTL2) [Bracken 2011]; studied in [Serrano 1998]
Natural substrates and products in Haloferax volcanii: acetyl-CoA + H2O + glyoxylate -> (S)-malate + CoA (key enzyme of the glyoxylate cycle enzyme) [Serrano 1998]
Substrates and products in Haloferax volcanii: glyoxylate + acetyl-CoA + H2O -> (S)-malate + CoA [Bracken 2011]; acetyl-CoA + H2O + glyoxylate -> (S)-malate + CoA [Serrano 1998]
Metals and ions in Haloferax volcanii: Mg2+ (contains one Mg2+ ion in the active site) [Bracken 2011]; KCl (salt optimum: 3.0 M KCl) [Serrano 1998]; Mg2+ (activity is dependent on Mg2+) [Serrano 1998]
KM in Haloferax volcanii: 0.00011 mM for glyoxylate (pH 8.0, 40°C) [Serrano 1998]; 0.00012 mM for acetyl-CoA (pH 8.0, 40°C) [Serrano 1998]
Function in Haloferax volcanii: physiological function (key enzyme of the glyoxylate cycle enzyme) [Serrano 1998]
Source tissue in Haloferax volcanii: culture condition:acetate-grown cell (no activity can be detected when lactate is the carbon source, but high activity is measured when acetate is) [Serrano 1998]
Subunits in Haloferax volcanii: monomer (malate synthase isoforms A and G) [Bracken 2011]; trimer or hexamer (malate synthase isoform H is found in the native state as a trimer/hexamer equilibrium) [Bracken 2011]; homotrimer (3 * 67000, SDS-PAGE) [Serrano 1998]
Molecular weight in Haloferax volcanii: 67000 Da (3 * 67000, SDS-PAGE) [Serrano 1998]; 200000 Da (gel filtration) [Serrano 1998]
pH optimum in Haloferax volcanii: 8 (assay at) [Serrano 1998]; 8-9 [Serrano 1998]
pH range in Haloferax volcanii: 7-10 (pH 7.0: about 40% of maximal activity, pH 10.0: about 45% of maximal activity) [Serrano 1998]
Temperature optimum in Haloferax volcanii: 40 °C (assay at) [Serrano 1998]; 50-60 °C [Serrano 1998]
Temperature range in Haloferax volcanii: 25-80 °C (25°C: about 45% of maximal activity, 80°C: about 45% of maximal activity) [Serrano 1998]
Crystal structure in Haloferax volcanii: malate synthase isoform H in complex with glyoxylate and also as a ternary complex with acetyl-coenzyme A and pyruvate, sitting drop vapor diffusion method, using 0.17 M ammonium acetate, 24.5-27% (w/v) PEG 4500, 15% (v/v) glycerol, and 0.085 M sodium acetate trihydrate at a pH of 4.4-5.0 [Bracken 2011]
Purification in Haloferax volcanii: reverse phase chromatography, anion-exchange column chromatography, and gel filtration [Bracken 2011]
Names used in Haloferax volcanii: malate synthase A (isoform) [Bracken 2011]; malate synthase G (isoform) [Bracken 2011]; malate synthase H (isoform) [Bracken 2011]; MSA [Bracken 2011]; MSG [Bracken 2011]; MSH [Bracken 2011]

Protein in Ricinus communis: castor bean [Yang 1988, Bowden 1978]; studied in [Henry 1992]; P17815 [Anand 2009]
Natural substrates and products in Ricinus communis: glyoxylate + acetyl-CoA + H2O -> (S)-malate + CoA (enzyme specifically involved in glyoxalate cycle metabolism) [Yang 1988]
Substrates and products in Ricinus communis: glyoxylate + acetyl-CoA + H2O -> (S)-malate + CoA [Yang 1988, Bowden 1978, Henry 1992]; enzyme undergoes in vitro phosphorylation [Yang 1988]
Metals and ions in Ricinus communis: Mg2+ (required) [Bowden 1978]
Inhibitors (-) in Ricinus communis: ADP (5 mM, 46% inhibition) [Bowden 1978]; AMP (5 mM, 46% inhibition) [Bowden 1978]; ATP (5 mM, 55% inhibition) [Bowden 1978]; glycolate [Bowden 1978]; oxalate [Bowden 1978]
Ki in Ricinus communis: 0.11 mM for oxalate [Bowden 1978]; 0.15 mM for glycolate [Bowden 1978]
KM in Ricinus communis: 0.01 mM for acetyl-CoA [Bowden 1978]; 2 mM for glyoxylate [Bowden 1978]
Specific activity in Ricinus communis: 2.5 µmol/min/mg [Bowden 1978]
Localisation in Ricinus communis: glyoxysome [Yang 1988, Bowden 1978, Henry 1992, Anand 2009]; microsome [Bowden 1978]
Source tissue in Ricinus communis: endosperm [Yang 1988, Bowden 1978, Anand 2009]; seed [Yang 1988, Bowden 1978]
Post-translational modification in Ricinus communis: side-chain modification (posttranslational phosphorylation at a Ser residue) [Yang 1988]
Subunits in Ricinus communis: x * 64000, SDS-PAGE [Yang 1988, Bowden 1978]
Molecular weight in Ricinus communis: 64000 Da (x * 64000, SDS-PAGE) [Yang 1988, Bowden 1978]; 575000 Da (sucrose density gradient centrifugation) [Bowden 1978]
pH optimum in Ricinus communis: 8 [Bowden 1978]
Names used in Ricinus communis: malate synthase [Anand 2009]

Protein in Pseudomonas aeruginosa: studied in [Roucourt 2009]
Substrates and products in Pseudomonas aeruginosa: acetyl-CoA + glyoxylate + H2O -> (S)-malate + CoA [Roucourt 2009]
Inhibitors (-) in Pseudomonas aeruginosa: pyruvate [Roucourt 2009]
IC50 in Pseudomonas aeruginosa: for pyruvate (1 mM pyruvate: 40% activity) [Roucourt 2009]
KM in Pseudomonas aeruginosa: 0.012 mM for acetyl-CoA [Roucourt 2009]; 0.07 mM for glyoxylate [Roucourt 2009]
Specific activity in Pseudomonas aeruginosa: 16.5 µmol/min/mg [Roucourt 2009]
Subunits in Pseudomonas aeruginosa: x * 79400, predicted and observed (SDS-PAGE) [Roucourt 2009]
Molecular weight in Pseudomonas aeruginosa: 79400 Da (x * 79400, predicted and observed (SDS-PAGE)) [Roucourt 2009]
pH optimum in Pseudomonas aeruginosa: 8-9 [Roucourt 2009]
pH range in Pseudomonas aeruginosa: below pH 6: no activity remains, outside pH 7-10 the activity decreases rapidly [Roucourt 2009]; 7 (87% activity) [Roucourt 2009]; 10 (85% activity) [Roucourt 2009]
Temperature optimum in Pseudomonas aeruginosa: 37.5 °C [Roucourt 2009]
Temperature range in Pseudomonas aeruginosa: 5 °C (15.5% activity) [Roucourt 2009]; 15 °C (47.1% activity) [Roucourt 2009]; 32.5-40 °C (more than 90% of activity) [Roucourt 2009]
pH stability in Pseudomonas aeruginosa: 1-2 (1 h preincubation: about 5% activity) [Roucourt 2009]; 5 (1 h preincubation: about 5% activity) [Roucourt 2009]; 6-7 (1 h preincubation: 100% activity) [Roucourt 2009]; 11 (1 h preincubation: 90% activity) [Roucourt 2009]
Thermal stability in Pseudomonas aeruginosa: 40 °C (1 h preincubation: 100% activity) [Roucourt 2009]; 55 °C (1 h preincubation: 47% activity) [Roucourt 2009]; 70 °C (1 h preincubation: complete loss of activity) [Roucourt 2009]
Cloning in Pseudomonas aeruginosa: GST-tagged version expressed in Escherichia coli [Roucourt 2009]
Purification in Pseudomonas aeruginosa: glutathione affinity chromatography, proteolytic removal of the GST tag, anion exchange chromatography [Roucourt 2009]
Names used in Pseudomonas aeruginosa: malate synthase G [Roucourt 2009]

Protein in Colwellia maris: formerly Vibrio sp. strain ABE-1 [Watanabe 2001]
Natural substrates and products in Colwellia maris: glyoxylate + acetyl-CoA + H2O -> (S)-malate + CoA (enzyme specifically involved in glyoxalate cycle metabolism) [Watanabe 2001]; glyoxylate + acetyl-CoA + H2O -> (S)-malate + CoA (enzyme essential for acetate use in the bacterial cells) [Watanabe 2001]
Substrates and products in Colwellia maris: glyoxylate + acetyl-CoA + H2O -> (S)-malate + CoA [Watanabe 2001]
Metals and ions in Colwellia maris: Co2+ (about 35% of the activation with Mg2+) [Watanabe 2001]; Mg2+ (required) [Watanabe 2001]; Mn2+ (19% of the activation with Mg2+) [Watanabe 2001]; Ni2+ (about 98% of the activation with Mg2+) [Watanabe 2001]
Inhibitors (-) in Colwellia maris: KCl [Watanabe 2001]; NaCl [Watanabe 2001]
KM in Colwellia maris: 0.0198 mM for glyoxylate [Watanabe 2001]
kcat in Colwellia maris: 60.7 s-1 for acetyl-CoA (at 20°C) [Watanabe 2001]; 161 s-1 for acetyl-CoA (at 45°C) [Watanabe 2001]
Specific activity in Colwellia maris: 69.6 µmol/min/mg [Watanabe 2001]
Source tissue in Colwellia maris: culture condition:acetate-grown cell [Watanabe 2001]
Subunits in Colwellia maris: dimer (2 * 763000, SDS-PAGE) [Watanabe 2001]
Molecular weight in Colwellia maris: 160000 Da (gel filtration) [Watanabe 2001]; 763000 Da (2 * 763000, SDS-PAGE) [Watanabe 2001]
pH optimum in Colwellia maris: 8 [Watanabe 2001]
Temperature optimum in Colwellia maris: 45 °C [Watanabe 2001]
Temperature range in Colwellia maris: Km for glyoxylate increases with decreasing temperature [Watanabe 2001]
Stability in Colwellia maris: DTT and glycerol stabilize [Watanabe 2001]; DTT stabilizes [Watanabe 2001]; salt does not stabilize [Watanabe 2001]
Storage in Colwellia maris: -20°C, stable for more than one month [Watanabe 2001]

Protein in Streptomyces coelicolor: aceB1 (Q9RKU9) (M130) [Loke 2002]; aceB1 (Q9RKU9) (expression in Escherichia coli) [Goh 2001]; studied in [Koh 2004]
Substrates and products in Streptomyces coelicolor: glyoxylate + acetyl-CoA + H2O -> (S)-malate + CoA (the optimum concentration of acetyl-CoA 0.0001 mM, the optimum concentration of glyoxylate 0.001 mM) [Loke 2002]; acetyl-CoA + glyoxylate + H2O -> (S)-malate + CoA [Goh 2001]
Metals and ions in Streptomyces coelicolor: Mg2+ (required) [Loke 2002]; Mg2+ (optimal concentration 0.005 mM MgCl2) [Loke 2002]
Inhibitors (-) in Streptomyces coelicolor: acetyl-CoA (slight reduction of enzyme activity at high concentrations of acety-CoA) [Loke 2002]; glyoxylate (slight reduction of enzyme activity at high concentrations of glyoxylate) [Loke 2002]
KM in Streptomyces coelicolor: 0.00349 mM for glyoxylate [Loke 2002]
Specific activity in Streptomyces coelicolor: 0.0262 µmol/min/mg [Loke 2002]; 15.6 µmol/min/mg (mutant D453A, pH 7.9) [Goh 2001]; 44.2 µmol/min/mg (mutant R171L, pH 7.9) [Goh 2001]; 25090 µmol/min/mg (wild-type, pH 7.9) [Goh 2001]
Variants in Streptomyces coelicolor: D453A (0.06% of wild-type activity) [Goh 2001]; R171L (0.2% of wild-type activity, reduced expression at room temperature, expression of soluble protein at 15°C) [Goh 2001]; P186R (more thermostable and thermoactive than wild-type) [Koh 2004]; T8P/L9P (more thermostable than wild-type) [Koh 2004]; T8P/L9P/P186R (more thermostable and thermoactive than wild-type) [Koh 2004]
Subunits in Streptomyces coelicolor: x * 86000, GST-enzyme fusion protein, SDS-PAGE [Goh 2001]
Molecular weight in Streptomyces coelicolor: 86000 Da (x * 86000, GST-enzyme fusion protein, SDS-PAGE) [Goh 2001]
pH range in Streptomyces coelicolor: 8-10 (significant reduction of specific activity at pH 7.0 and below) [Loke 2002]
Temperature range in Streptomyces coelicolor: 20-45 °C [Loke 2002]
Cloning in Streptomyces coelicolor: expression in Escherichia coli [Loke 2002]
Purification in Streptomyces coelicolor: recombinant enzymes [Loke 2002]

Protein in Paracoccidioides sp.: studied in [Costa 2015, de Freitas 2014]; isolate Pb01 [de Oliveira 2013]
Natural substrates and products in Paracoccidioides sp.: acetyl-CoA + H2O + glyoxylate -> (S)-malate + CoA [Costa 2015, de Oliveira 2013, de Freitas 2014]
Inhibitors (-) in Paracoccidioides sp.: 16-ethenyl-21-oxo-19,20-didehydro-18-oxayohimban-17-yl hexopyranoside [Costa 2015]; 3-ethenyl-2-(5-methoxy-9H-b-carbolin-1-yl)-1-methylcyclopentanol [Costa 2015]; 9-(hydroxymethyl)-8-methyl-8,9,10,11,11a,12-hexahydro-6H-6,10:11,12a-dimethanoindolo[3,2-b]quinolizin-13-yl acetate [Costa 2015]; methyl 13-amino-2,11-dimethoxy-3-[(3,4,5-trimethoxybenzoyl)oxy]-1,2,3,4,4a,5,7,8,13,13b,14,14a-dodecahydroindeno[2',1':3,4]pyrido[1,2-b]isoquinoline-1-carboxylate [Costa 2015]; pyruvate [Costa 2015, de Freitas 2014]; (1S,2S,3R)-2-(5-methoxy-9H-b-carbolin-1-yl)-1-methyl-3-(prop-1-en-2-yl)cyclopentanol [de Freitas 2014]
IC50 in Paracoccidioides sp.: for pyruvate (IC50 of 0.0048 mg/ml) [Costa 2015]; for methyl 13-amino-2,11-dimethoxy-3-[(3,4,5-trimethoxybenzoyl)oxy]-1,2,3,4,4a,5,7,8,13,13b,14,14a-dodecahydroindeno[2',1':3,4]pyrido[1,2-b]isoquinoline-1-carboxylate (IC50 of 0.017 mg/ml) [Costa 2015]; for 3-ethenyl-2-(5-methoxy-9H-b-carbolin-1-yl)-1-methylcyclopentanol (IC50 of 0.017 mg/ml) [Costa 2015]; for 9-(hydroxymethyl)-8-methyl-8,9,10,11,11a,12-hexahydro-6H-6,10:11,12a-dimethanoindolo[3,2-b]quinolizin-13-yl acetate (IC50 of 0.021 mg/ml) [Costa 2015]; for 16-ethenyl-21-oxo-19,20-didehydro-18-oxayohimban-17-yl hexopyranoside (IC50 of 0.029 mg/ml) [Costa 2015]; 0.05 mM for (1S,2S,3R)-2-(5-methoxy-9H-b-carbolin-1-yl)-1-methyl-3-(prop-1-en-2-yl)cyclopentanol (at pH 7.0 and 35°C) [de Freitas 2014]
Function in Paracoccidioides sp.: physiological function (the enzyme participates in the adherence of Paracoccidioides sp. to pneumocyte cells) [de Oliveira 2013]
Expression in Paracoccidioides sp.: up-regulated (the transcript is up-regulated during the transition from mycelium to yeast and in yeast cells during phagocytosis by murine macrophages) [de Oliveira 2013]
Subunits in Paracoccidioides sp.: x * 60000, SDS-PAGE [de Oliveira 2013]
Molecular weight in Paracoccidioides sp.: 60000 Da (x * 60000, SDS-PAGE) [de Oliveira 2013]
Cloning in Paracoccidioides sp.: expressed in Escherichia coli BL21 C41(DE3) cells [Costa 2015]; expressed in Escherichia coli BL21 Star (DE3) pLys cells [de Oliveira 2013]
Purification in Paracoccidioides sp.: Ni-NTA column chromatography, and gel filtration [Costa 2015]; glutathione Sepharose column chromatography [de Oliveira 2013]
Names used in Paracoccidioides sp.: MLS [Costa 2015, de Oliveira 2013]; malate synthase [de Freitas 2014]

Protein in Corynebacterium glutamicum: glcB (P42450) [Reinscheid 1994]
Substrates and products in Corynebacterium glutamicum: glyoxylate + acetyl-CoA + H2O -> (S)-malate + CoA [Reinscheid 1994]
Metals and ions in Corynebacterium glutamicum: Co2+ (25% of the activation with Mg2+) [Reinscheid 1994]; Mg2+ (absolute requirement for divalent cation, maximal activity with 40 mM Mg2+) [Reinscheid 1994]; Mn2+ (15% of the activation with Mg2+) [Reinscheid 1994]
Inhibitors (-) in Corynebacterium glutamicum: ATP [Reinscheid 1994]; glycolate [Reinscheid 1994]; acetyl-phosphate; not: fructose 1,6-bisphosphate [Reinscheid 1994]; oxalate [Reinscheid 1994]; phosphoenolpyruvate (not) [Reinscheid 1994]; pyruvate (not) [Reinscheid 1994]
Ki in Corynebacterium glutamicum: 0.27 mM for oxalate [Reinscheid 1994]; 0.44 mM for glycolate [Reinscheid 1994]; 4.3 mM for ATP [Reinscheid 1994]
KM in Corynebacterium glutamicum: 0.012 mM for acetyl-CoA [Reinscheid 1994]; 0.03 mM for glyoxylate [Reinscheid 1994]
Specific activity in Corynebacterium glutamicum: 28.6 µmol/min/mg [Reinscheid 1994]
Subunits in Corynebacterium glutamicum: monomer (1 * 90000, SDS-PAGE) [Reinscheid 1994]; monomer (1* 82362, calculation from nucleotide sequence) [Reinscheid 1994]
Molecular weight in Corynebacterium glutamicum: 80000 Da (gel filtration) [Reinscheid 1994]; 90000 Da (1 * 90000, SDS-PAGE) [Reinscheid 1994]
Temperature optimum in Corynebacterium glutamicum: 43 °C [Reinscheid 1994]
Storage in Corynebacterium glutamicum: 4°C, stable for more than 3 weeks [Reinscheid 1994]
Cloning in Corynebacterium glutamicum: expression in Escherichia coli and Corynebacterium glutamicum [Reinscheid 1994]

Protein in Zea mays: studied in [Khan 1993, Beeckmans 1994a, Beeckmans 1994b]
Reaction and mechanism in Zea mays: acetyl-CoA + glyoxylate + H2O = (S)-malate + CoA (compulsory-order mechanism, glyoxylate being the first-binding substrate, glyoxylate triggers a conformational change in the enzyme and as a consequence, the correctly shaped binding site for acetyl-CoA is created) [Beeckmans 1994b]
Natural substrates and products in Zea mays: glyoxylate + acetyl-CoA + H2O -> (S)-malate + CoA (enzyme specifically involved in glyoxalate cycle metabolism) [Beeckmans 1994a]
Substrates and products in Zea mays: glyoxylate + acetyl-CoA + H2O -> (S)-malate + CoA [Khan 1993, Beeckmans 1994a, Beeckmans 1994b]
Metals and ions in Zea mays: Mg2+ (required) [Khan 1993, Beeckmans 1994b]
Inhibitors (-) in Zea mays: fluoroacetate [Beeckmans 1994b]; glycolate [Beeckmans 1994b]; pyruvate [Beeckmans 1994b]
KM in Zea mays: 0.0228 mM for acetyl-CoA [Khan 1993]; 0.098 mM for glyoxylate [Khan 1993]; 0.02 mM for acetyl-CoA [Beeckmans 1994b]; 0.104 mM for glyoxylate [Beeckmans 1994b]
Specific activity in Zea mays: 24.5 µmol/min/mg [Khan 1993]
Source tissue in Zea mays: scutellum [Khan 1993, Beeckmans 1994a]
Post-translational modification in Zea mays: no modification (contains no covalent linked carbohydrate residues) [Khan 1993]
Subunits in Zea mays: octamer (8 * 22000, SDS-PAGE) [Khan 1993]
Molecular weight in Zea mays: 22000 Da (8 * 22000, SDS-PAGE) [Khan 1993]; 510000 Da (gel filtration) [Khan 1993]
pH optimum in Zea mays: 5.0 [Khan 1993]; 7.6 [Khan 1993]
Stability in Zea mays: limited proteolysis with trypsin results in cleavage of malate synthase into two framents of respectively 45000 Da and 19000 Da [Beeckmans 1994b]
Storage in Zea mays: -70°C, 200 mM Hepes buffer, containing 6 mM MgCl2, 2 mM 2-mercaptoethanol, pH 7.6, stable for several months [Khan 1993]

Protein in Bacillus sp. (in: Bacteria): thermophilic [Sundaram 1980, Chell 1978]
Natural substrates and products in Bacillus sp. (in: Bacteria): glyoxylate + acetyl-CoA + H2O -> (S)-malate + CoA (enzyme specifically involved in glyoxalate cycle metabolism) [Sundaram 1980]
Substrates and products in Bacillus sp. (in: Bacteria): glyoxylate + acetyl-CoA + H2O -> (S)-malate + CoA [Sundaram 1980, Chell 1978]
Inhibitors (-) in Bacillus sp. (in: Bacteria): glycolate [Sundaram 1980]; oxalate [Sundaram 1980]; pyruvate [Chell 1978]
Ki in Bacillus sp. (in: Bacteria): 0.07 mM for glycolate [Sundaram 1980]; 0.09 mM for oxalate [Sundaram 1980]
KM in Bacillus sp. (in: Bacteria): 0.008 mM for acetyl-CoA [Sundaram 1980]; 0.058 mM for glyoxylate [Sundaram 1980]
kcat in Bacillus sp. (in: Bacteria): 27.8 s-1 for acetyl-CoA [Sundaram 1980]
Specific activity in Bacillus sp. (in: Bacteria): 26.9 µmol/min/mg (wild-type enzyme) [Chell 1978]; 27 µmol/min/mg (mutant enzyme PC2 NG35) [Chell 1978]
Source tissue in Bacillus sp. (in: Bacteria): cotyledon [Sundaram 1980, Chell 1978]
Subunits in Bacillus sp. (in: Bacteria): monomer (1 * 58000, SDS-PAGE) [Sundaram 1980, Chell 1978]
Molecular weight in Bacillus sp. (in: Bacteria): 58000 Da (1 * 58000, SDS-PAGE) [Sundaram 1980, Chell 1978]; 62000 Da (gel filtration) [Sundaram 1980, Chell 1978]
pH optimum in Bacillus sp. (in: Bacteria): 4.6 [Sundaram 1980]; 8.6 [Sundaram 1980]
Thermal stability in Bacillus sp. (in: Bacteria): 45 °C (pH 7.5-9.5, completely stable for at least 2 h) [Chell 1978]; 60 °C (25 mM Tris-HCl, pH 7.0, without KCl, half-life: 168 min, 25 mM Tris-HCL, pH 7.0, with KCl, half-life: 30 min, 25 mM glycine-NaOH buffer, pH 8.5, without KCl, half-life: 750 min, 25 mM glycine-NaOH buffer, pH 8.5, with 0.2 KCl, half-life: 50 min, 25 mM glycine-NaOH buffer, pH 9.0, without KCl, half-life: 522 min, 25 mM glycine-NaOH buffer, pH 9.0, with 0.2 KCl, half-life: 12 min, 25 mM Tris-HCL, pH 6.86, with 0.2 M KCl, half-life: 2 min) [Chell 1978]

Protein in Pseudomonas putida: studied in [Dixon 1960]
Substrates and products in Pseudomonas putida: glyoxylate + acetyl-CoA + H2O => (S)-malate + CoA [Dixon 1960]; glyoxylate + fluoroacetyl-CoA + H2O => 2-oxo-3-fluoro-butanedioic acid + CoA [Dixon 1960]
Metals and ions in Pseudomonas putida: Mg2+ (required) [Dixon 1960]; Mg2+ (Km: 0.5 mM) [Dixon 1960]; Mn2+ (can partially replace Mg2+ in activation) [Dixon 1960]
Inhibitors (-) in Pseudomonas putida: fluoroacetate [Dixon 1960]; glycolate [Dixon 1960]; oxalate [Dixon 1960]
Ki in Pseudomonas putida: 0.019 mM for oxalate [Dixon 1960]; 0.246 mM for fluoroacetate [Dixon 1960]; 0.308 mM for glycolate [Dixon 1960]
KM in Pseudomonas putida: 0.063 mM for glyoxylate [Dixon 1960]
pH optimum in Pseudomonas putida: 8.5 [Dixon 1960]
Stability in Pseudomonas putida: freezing and thawing inactivates [Dixon 1960]; Mg2+ stabilizes [Dixon 1960]
Storage in Pseudomonas putida: 2°C, stable for at least a month [Dixon 1960]

Protein in Paracoccidioides brasiliensis: Q5YLB8 [da Silva Neto 2009, Zambuzzi-Carvalho 2009]; studied in [Dunn 2009]
Metals and ions in Paracoccidioides brasiliensis: Mg2+ [Zambuzzi-Carvalho 2009]
Specific activity in Paracoccidioides brasiliensis: 3.73 µmol/min/mg (cells grown in the presence of potassium acetate) [Zambuzzi-Carvalho 2009]
Expression in Paracoccidioides brasiliensis: regulation by carbon and nitrogen sources, highly induced by oxalurate in the presence of glucose and by proline [Zambuzzi-Carvalho 2009]; up-regulated (in the presence of macrophages) [Dunn 2009]
Localisation in Paracoccidioides brasiliensis: cell wall [da Silva Neto 2009]; cytoplasm [da Silva Neto 2009]
Subunits in Paracoccidioides brasiliensis: x * 60000, SDS-PAGE [da Silva Neto 2009]; x * 60000, Western blot analysis [Zambuzzi-Carvalho 2009]
Molecular weight in Paracoccidioides brasiliensis: 60000 Da (x * 60000, SDS-PAGE) [da Silva Neto 2009]; 60000 Da (x * 60000, Western blot analysis) [Zambuzzi-Carvalho 2009]
pI in Paracoccidioides brasiliensis: 8.45 (calculated) [Zambuzzi-Carvalho 2009]
Cloning in Paracoccidioides brasiliensis: His-tagged version expressed in Escherichia coli [da Silva Neto 2009]
Purification in Paracoccidioides brasiliensis: Ni-chelate affinity chromatography, His-, Trx-, and S-tag removed by cleavage with enterokinase [da Silva Neto 2009]
Names used in Paracoccidioides brasiliensis: malate synthase [da Silva Neto 2009, Zambuzzi-Carvalho 2009, Dunn 2009]

Protein in Cucumis sativus: cucumber [Smith 1986]; studied in [Kruse 1983a, Kruse 1983b]
Natural substrates and products in Cucumis sativus: glyoxylate + acetyl-CoA + H2O -> (S)-malate + CoA (enzyme specifically involved in glyoxalate cycle metabolism) [Smith 1986]; glyoxylate + acetyl-CoA + H2O -> (S)-malate + CoA [Kruse 1983a]
Substrates and products in Cucumis sativus: glyoxylate + acetyl-CoA + H2O -> (S)-malate + CoA [Smith 1986, Kruse 1983b]
Localisation in Cucumis sativus: glyoxysome [Kruse 1983a]; glyoxysome (membrane) [Kruse 1983b]
Source tissue in Cucumis sativus: cotyledon [Smith 1986, Kruse 1983a, Kruse 1983b]; seed (grown both in light and in dark) [Smith 1986]; seed [Kruse 1983b]
Post-translational modification in Cucumis sativus: side-chain modification (enzyme synthesized as a monomeric precursor in the cytoplasm, processing which is a prerequisite for oligomerization takes place rapidly in the glyoxysomes) [Kruse 1983a]; side-chain modification (enzyme contains phospholipid) [Kruse 1983b]
Subunits in Cucumis sativus: octamer (8 * 63000, predominant form, SDS-PAGE) [Kruse 1983a]
Molecular weight in Cucumis sativus: 63000 Da (8 * 63000, predominant form, SDS-PAGE) [Kruse 1983a]

Protein in Candida tropicalis: pK 233 [Okada 1986]
Substrates and products in Candida tropicalis: glyoxylate + acetyl-CoA + H2O -> (S)-malate + CoA [Okada 1986]
Metals and ions in Candida tropicalis: Mg2+ (required) [Okada 1986]; Mg2+ (Km: 4.7 mM) [Okada 1986]
KM in Candida tropicalis: 0.08 mM for acetyl-CoA [Okada 1986]; 1 mM for glyoxylate [Okada 1986]
Specific activity in Candida tropicalis: 18.9 µmol/min/mg [Okada 1986]
Localisation in Candida tropicalis: peroxisome (matrix) [Okada 1986]
Subunits in Candida tropicalis: tetramer (4 * 61000, SDS-PAGE) [Okada 1986]
Molecular weight in Candida tropicalis: 61000 Da (4 * 61000, SDS-PAGE) [Okada 1986]; 250000 Da (gel filtration) [Okada 1986]
pH optimum in Candida tropicalis: 8 [Okada 1986]
Stability in Candida tropicalis: freezing and thawing inactivates [Okada 1986]
Storage in Candida tropicalis: 0-4°C, stable for at least 2 weeks [Okada 1986]

Protein in Ogataea angusta: studied in [Bruinenberg 1989]
Natural substrates and products in Ogataea angusta: glyoxylate + acetyl-CoA + H2O -> (S)-malate + CoA (enzyme specifically involved in glyoxalate cycle metabolism) [Bruinenberg 1989]
Substrates and products in Ogataea angusta: glyoxylate + acetyl-CoA + H2O -> (S)-malate + CoA [Bruinenberg 1989]
Metals and ions in Ogataea angusta: Mg2+ (required) [Bruinenberg 1989]; Mg2+ (Km: 0.3 mM) [Bruinenberg 1989]
KM in Ogataea angusta: 0.011 mM for acetyl-CoA [Bruinenberg 1989]; 0.06 mM for glyoxylate [Bruinenberg 1989]
Localisation in Ogataea angusta: peroxisome (matrix) [Bruinenberg 1989]
Subunits in Ogataea angusta: tetramer (4 * 62000, SDS-PAGE) [Bruinenberg 1989]
Molecular weight in Ogataea angusta: 62000 Da (4 * 62000, SDS-PAGE) [Bruinenberg 1989]; 250000 Da (gel filtration) [Bruinenberg 1989]
pH optimum in Ogataea angusta: 7.5 [Bruinenberg 1989]
Storage in Ogataea angusta: -70°C, stable for at least 3 months [Bruinenberg 1989]

Protein in Saccharolobus solfataricus: aceB/mas (Q97YI7) [Nunn 2010]
Substrates and products in Saccharolobus solfataricus: acetyl-CoA + H2O + glyoxylate -> (S)-malate + CoA [Nunn 2010]
KM in Saccharolobus solfataricus: 0.002 mM for glyoxylate (pH 8.0, 70°C, recombinant enzyme) [Nunn 2010]; 0.002 mM for glyoxylate (pH 8.0, 70°C, native enzyme from xylose-grown cell extract) [Nunn 2010]; 0.05 mM for acetyl-CoA (pH 8.0, 70°C, native enzyme from xylose-grown cell extract) [Nunn 2010]; 0.06 mM for acetyl-CoA (pH 8.0, 70°C, recombinant enzyme) [Nunn 2010]
Source tissue in Saccharolobus solfataricus: culture condition:xylose-grown cell [Nunn 2010]
Subunits in Saccharolobus solfataricus: homodimer [Nunn 2010]
Molecular weight in Saccharolobus solfataricus: 189000 Da [Nunn 2010]
pH optimum in Saccharolobus solfataricus: 8 (assay at) [Nunn 2010]
Temperature optimum in Saccharolobus solfataricus: 70 °C (assay at) [Nunn 2010]
Cloning in Saccharolobus solfataricus: expression in Escherichia coli [Nunn 2010]
Names used in Saccharolobus solfataricus: SSO1334 [Nunn 2010]

References:
[Yang 1988] Yang, Y.P.; Randall, D.D.; Trelease, R.N. Phosphorylation of glyoxysomal malate synthase from castor oil seeds Ricinus communis L. (1988), FEBS Lett., 234, 275-279.
[Smith 1986] Smith, S.M.; Leaver, C.J. Glyoxysomal malate synthase of cucumber: molecular cloning of a cDNA and regulation of enzyme synthesis during germination (1986), Plant Physiol., 81, 762-767.
[Okada 1986] Okada, H.; Ueda, M.; Tanaka, A. Purification of peroxisomal malate synthase from alkane-grown Candida troppicalis and some properties of the purified enzyme (1986), Arch. Microbiol., 144, 137-141.
[Kruse 1983a] Kruse, C.; Kindl.H. Oligomerization of malate synthase during glyoxysome biosynthesis (1983), Arch. Biochem. Biophys., 223, 629-638.
[Kruse 1983b] Kruse, C.; Kindl, H. Malate synthase: aggregation, deaggregation, and binding of phopholipids (1983), Arch. Biochem. Biophys., 223, 618-628.
[Sundaram 1980] Sundaram, T.K.; Chell, R.M.; Wilkinson, A.E. Monomeric malate synthase from a thermophilic Bacillus (1980), Arch. Biochem. Biophys., 199, 515-525.
[Chell 1978] Chell, R.M.; Sundaram, T.K. Structural basis of the thermostability of monomeric malate synthase from a thermophilic Bacillus (1978), J. Bacteriol., 135, 334-341.
[Bowden 1978] Bowden, L.; Lord, J.M. Purification and comparative properties of microsomal and glyoxysomal malate synthase from castor bean endosperm (1978), Plant Physiol., 61, 259-265.
[Dixon 1960] Dixon, G.H.; Kornberg, H.L.; Lund, P. Purification and properties of malate synthetase (1960), Biochim. Biophys. Acta, 41, 217-233.
[Henry 1992] Henry, H.; Escher, C.L.; Widmer, F. Salt-mediated interconversions and purification of malate synthase from germiating soybean cotyledons (Glycine max.) (1992), Plant Sci., 82, 21-27.
[Reinscheid 1994] Reinscheid, D.J.; Eikmanns, B.J.; Sahm, H. Malate synthase from Corynebacterium glutamicum: sequence analysis of the gene and biochemical characterization of the enzyme (1994), Microbiology, 140, 3099-3108.
[Bruinenberg 1989] Bruinenberg, P.G.; Blaauw, M.; Veenhuis, M.; Ab,G. Purification and some properties of malate synthase from the methylotropic yeast Hansenula polymorpha (1989), FEMS Microbiol. Lett., 61, 11-16.
[Khan 1993] Khan, A.S.; Van Driessche, E.; Kanarek, L.; Beeckmans, S. Purification of the glyoxylate cycle enzyme malate synthase from maize (Zea mays L.) and characterization of a proteolytic fragment (1993), Protein Expr. Purif., 4, 519-528.
[Beeckmans 1994a] Beeckmans, A.; Khan, A.S.; Van Driessche, E.; Kanarek, L. A specific association between the glyoxylic-acid-cycle enzymes isocitrate lyase and malate synthase (1994), Eur. J. Biochem., 224, 197-201.
[Beeckmans 1994b] Beeckmans, S.; Khan, A.S.; Kanarek, L.; Van Driessche, E. Ligand binding on to maize (Zea mays) malate synthase: a structural study (1994), Biochem. J., 303, 413-421.
[Watanabe 2001] Watanabe, S.; Takada, Y.; Fukunaga, N. Purification and characterization of a cold-adapted isocitrate lyase and a malate synthase from Colwellia maris, a psychrophilic bacterium (2001), Biosci. Biotechnol. Biochem., 65, 1095-1103.
[Loke 2002] Loke, P.; Goh, L.L.; Soh, B.S.; Yeow, P.; Sim, T.S. Purification and characterization of recombinant malate synthase enzymes from Streptomyces coelicolor A3(2) and S. clavuligerus NRRL3585 (2002), J. Ind. Microbiol. Biotechnol., 28, 239-243.
[Goh 2001] Goh, L.L.; Loke, P.; Sim, T.S. Replacement of arginine-171 and aspartate-453 in Streptomyces coelicolor malate synthase A by site-directed mutagenesis inactivates the enzyme (2001), Appl. Microbiol. Biotechnol., 57, 363-367.
[Koh 2004] Koh, R.; Goh, L.L.; Sim, T.S. Engineering recombinant Streptomyces coelicolor malate synthase with improved thermal properties by directed mutagenesis (2004), J. Microbiol. Biotechnol., 14, 547-552.
[Anand 2009] Anand, P.; Kwak, Y.; Simha, R.; Donaldson, R.P. Hydrogen peroxide induced oxidation of peroxisomal malate synthase and catalase (2009), Arch. Biochem. Biophys., 491, 25-31.
[Roucourt 2009] Roucourt, B.; Minnebo, N.; Augustijns, P.; Hertveldt, K.; Volckaert, G.; Lavigne, R. Biochemical characterization of malate synthase G of P. aeruginosa (2009), BMC Biochem., 10, 20.
[da Silva Neto 2009] da Silva Neto, B.R.; de Fatima da Silva, J.; Mendes-Giannini, M.J.; Lenzi, H.L.; de Almeida Soares, C.M.; Pereira, M. The malate synthase of Paracoccidioides brasiliensis is a linked surface protein that behaves as an anchorless adhesin (2009), BMC Microbiol., 9, 272.
[Zambuzzi-Carvalho 2009] Zambuzzi-Carvalho, P.F.; Cruz, A.H.; Santos-Silva, L.K.; Goes, A.M.; Soares, C.M.; Pereira, M. The malate synthase of Paracoccidioides brasiliensis Pb01 is required in the glyoxylate cycle and in the allantoin degradation pathway (2009), Med. Mycol., 47, 734-744.
[Dunn 2009] Dunn, M.F.; Ramirez-Trujillo, J.A.; Hernandez-Lucas, I. Major roles of isocitrate lyase and malate synthase in bacterial and fungal pathogenesis (2009), Microbiology, 155, 3166-3175.
[Nunn 2010] Nunn, C.E.; Johnsen, U.; Schoenheit, P.; Fuhrer, T.; Sauer, U.; Hough, D.W.; Danson, M.J. Metabolism of pentose sugars in the hyperthermophilic archaea Sulfolobus solfataricus and Sulfolobus acidocaldarius (2010), J. Biol. Chem., 285, 33701-33709.
[Bracken 2011] Bracken, C.D.; Neighbor, A.M.; Lamlenn, K.K.; Thomas, G.C.; Schubert, H.L.; Whitby, F.G.; Howard, B.R. Crystal structures of a halophilic archaeal malate synthase from Haloferax volcanii and comparisons with isoforms A and G (2011), BMC Struct. Biol., 11, 23.
[Serrano 1998] Serrano, J.A.; Camacho, M.; Bonete, M.J. Operation of glyoxylate cycle in halophilic archaea: presence of malate synthase and isocitrate lyase in Haloferax volcanii (1998), FEBS Lett., 434, 13-16.
[Costa 2015] Costa, F.G.; Neto, B.R.; Goncalves, R.L.; da Silva, R.A.; de Oliveira, C.M.; Kato, L.; Freitas, C.d.S.; Giannini, M.J.; da Silva, J.d.F.; Soares, C.M.; Pereira, M. Alkaloids as inhibitors of malate synthase from Paracoccidioides spp.: receptor-ligand interaction-based virtual screening and molecular docking studies, antifungal activity, and the adhesion process (2015), Antimicrob. Agents Chemother., 59, 5581-5594.
[de Oliveira 2013] de Oliveira, K.M.; da Silva Neto, B.R.; Parente, J.A.; da Silva, R.A.; Quintino, G.O.; Voltan, A.R.; Mendes-Giannini, M.J.; de Almeida Soares, C.M.; Pereira, M. Intermolecular interactions of the malate synthase of Paracoccidioides spp (2013), BMC Microbiol., 13, 107.
[de Freitas 2014] de Freitas, C.S.; Kato, L.; de Oliveira, C.M.; Queiroz, L.H.; Santana, M.J.; Schuquel, I.T.; Delprete, P.G.; da Silva, R.A.; Quintino, G.O.; da Silva Neto, B.R.; Soares, C.M.; Pereira, M. beta-Carboline alkaloids from Galianthe ramosa inhibit malate synthase from Paracoccidioides spp (2014), Planta Med., 80, 1746-1752.